Organism: Rhodopirellula baltica (strain DSM 10527 / NCIMB 13988 / SH1)

Sub-pathway: protoheme from protoporphyrin-IX
Step 1 of 1: Ferrochelatase, gene hemH (RB8233), UniProt Q7UFZ7, EC 4.98.1.1
  heme b + 2 H(+) = protoporphyrin IX + Fe(2+) [RHEA:22584]
  Location: Cytoplasm
  Function: Catalyzes the ferrous insertion into protoporphyrin IX.
  Evidence for the pathway: by sequence model

Pathway: protoheme biosynthesis (porphyrin-containing compound metabolism) in Rhodopirellula baltica (strain DSM 10527 / NCIMB 13988 / SH1).
